Reaction catalysed:
- Couples ATP hydrolysis with the unwinding of duplex DNA by translocating in the 3'-5' direction
Rhea reactions: ATP + H2O = ADP + phosphate + H(+) (RHEA:13065)
Cofactors recorded on its proteins: Mg(2+) (218), Zn(2+) (84), Mn(2+) (17), a divalent metal cation (5), Ca(2+) (4), Cu(2+) (1), Ni(2+) (1), Co(2+) (1)
Pathways recorded on its proteins:
- Protein modification; protein ubiquitination (4)

Swiss-Prot proteins (548 in 360 organisms):
- Acanthamoeba polyphaga mimivirus (APMV): MIMI_R568 (Q5UR49)
- Acetivibrio thermocellus (strain ATCC 27405 / DSM 1237 / JCM 9322 / NBRC 103400 / NCIMB 10682 / NRRL B-4536 / VPI 7372) (Clostridium thermocellum): addA (A3DH19)
- Acidithiobacillus ferridurans: recG (O50224)
- Aeropyrum pernix (strain ATCC 700893 / DSM 11879 / JCM 9820 / NBRC 100138 / K1): hel308 (Q9YFQ8)
- Alkaliphilus metalliredigens (strain QYMF): addA (A6TVN2)
- Alkaliphilus oremlandii (strain OhILAs) (Clostridium oremlandii (strain OhILAs)): addA (A8MJ41)
- Anoxybacillus flavithermus (strain DSM 21510 / WK1): addA (B7GM51)
- Antonospora locustae (Microsporidian parasite) (Nosema locustae): SSL2 (Q6E6J3)
- Aquifex aeolicus (strain VF5): recG (O67837)
- Arabidopsis thaliana (Mouse-ear cress): MCM8 (Q9SF37), MCM9 (F4IFF3), MER3 (Q5D892), RECG1 (F4INA9), RECQL2 (Q9FT73), RECQL1 (Q9FT74), RECQL3 (Q9FT72), RECQL4A (Q8L840), RECQL4B (Q9FT70), RECQL5 (Q0WVW7), RECQSIM (Q9FT69), SRS2 (D1KF50), XPB1 (Q38861), XPB2 (Q9FUG4)
- Archaeoglobus fulgidus (strain ATCC 49558 / DSM 4304 / JCM 9628 / NBRC 100126 / VC-16): hel308 (P0DMI1), xpb (O29889)
- Aspergillus clavatus (strain ATCC 1007 / CBS 513.65 / DSM 816 / NCTC 3887 / NRRL 1 / QM 1276 / 107): mph1 (A1CS00)
- Aspergillus fischeri (strain ATCC 1020 / DSM 3700 / CBS 544.65 / FGSC A1164 / JCM 1740 / NRRL 181 / WB 181) (Neosartorya fischeri): mph1 (A1D4V5)
- Aspergillus fumigatus (strain ATCC MYA-4609 / CBS 101355 / FGSC A1100 / Af293) (Neosartorya fumigata): mph1 (Q4WKB5)
- Aspergillus fumigatus (strain CBS 144.89 / FGSC A1163 / CEA10) (Neosartorya fumigata): mph1 (B0XMV6)
- Aspergillus niger (strain ATCC MYA-4892 / CBS 513.88 / FGSC A1513): mph1 (A2Q8R2)
- Aspergillus oryzae (strain ATCC 42149 / RIB 40) (Yellow koji mold): mph1 (Q2URJ5)
- Aspergillus terreus (strain NIH 2624 / FGSC A1156): mph1 (Q0CWI2)
- Avian papillomavirus fpv-l: E1 (P06455)
- B-lymphotropic polyomavirus (LPV): P04008
- BK polyomavirus (BKPyV) (Human polyomavirus 1): P03071
- BK polyomavirus (strain AS) (BKPyV): P14999
- Bacillus anthracis: addA (Q81TW1)
- Bacillus cereus (strain AH187): addA (B7HZR5)
- Bacillus cereus (strain AH820): addA (B7JDU4)
- Bacillus cereus (strain ATCC 10987 / NRS 248): addA (Q73C23)
- Bacillus cereus (strain ATCC 14579 / DSM 31 / CCUG 7414 / JCM 2152 / NBRC 15305 / NCIMB 9373 / NCTC 2599 / NRRL B-3711): addA (Q81GP9)
- Bacillus cereus (strain B4264): addA (B7HGP9)
- Bacillus cereus (strain G9842): addA (B7IL84)
- Bacillus cereus (strain Q1): addA (B9ITE9)
- Bacillus cereus (strain ZK / E33L): addA (Q63EM2)
- Bacillus cytotoxicus (strain DSM 22905 / CIP 110041 / 391-98 / NVH 391-98): addA (A7GM37)
- Bacillus licheniformis (strain ATCC 14580 / DSM 13 / JCM 2505 / CCUG 7422 / NBRC 12200 / NCIMB 9375 / NCTC 10341 / NRRL NRS-1264 / Gibson 46): addA (Q65LJ9)
- Bacillus mycoides (strain KBAB4) (Bacillus weihenstephanensis): addA (A9VJ02)
- Bacillus pumilus (strain SAFR-032): addA (A8FBR1)
- Bacillus subtilis (strain 168): addA (P23478), mrfA (P50830), pcrA (O34580), priA (P94461), recG (O34942), recQ (O34748), recS (P50729), yjcD (O31626)
- Bacillus thuringiensis (strain Al Hakam): addA (A0RAX7)
- Bacillus thuringiensis subsp. konkukian (strain 97-27): addA (Q6HM43)
- Bacillus velezensis (strain DSM 23117 / BGSC 10A6 / LMG 26770 / FZB42) (Bacillus amyloliquefaciens subsp. plantarum): addA (A7Z368)
- Borreliella burgdorferi (strain ATCC 35210 / DSM 4680 / CIP 102532 / B31) (Borrelia burgdorferi): priA (Q45032), recB (O51578), recG (O51528)
- Bos taurus (Bovine): ascc3 (E1BNG3), ERCC3 (Q1RMT1), MCM8 (E1BPX4), MCM9 (F1N2W9)
- Bos taurus papillomavirus 2 (Bovine papillomavirus 2): E1 (P11298)
- Bos taurus papillomavirus 4 (Bovine papillomavirus 4): E1 (P08344)
- Bos taurus papillomavirus 6 (Bovine papillomavirus 6): E1 (Q705F4)
- Botrytis cinerea (strain B05.10) (Noble rot fungus) (Botryotinia fuckeliana): mph1 (A6RIS1)
- Bovine papillomavirus type 1: E1 (P03116)
- Bovine papillomavirus type 3: E1 (Q8BDD7)
- Bovine papillomavirus type 5: E1 (Q705G8)
- Bovine polyomavirus (BPyV) (Bos taurus polyomavirus 1): P24851
- Buchnera aphidicola subsp. Acyrthosiphon pisum (strain APS) (Acyrthosiphon pisum symbiotic bacterium): priA (P57220), recB (P57529), rep (P57654)
- Buchnera aphidicola subsp. Baizongia pistaciae (strain Bp): recB (Q89AB3), rep (Q89A21)
- Buchnera aphidicola subsp. Schizaphis graminum (strain Sg): priA (Q8KA15), recB (Q8K9A9), rep (O51889)
- Budgerigar fledgling disease virus (BFPyV) (Aves polyomavirus 1): P13894
- Caenorhabditis briggsae: CBG24191 (A8WK63)
- Caenorhabditis elegans: him-6 (O18017), helq-1 (H2KY86), K02F3.12 (Q9TXJ8), wrn-1 (Q19546)
- Caldanaerobacter subterraneus subsp. tengcongensis (strain DSM 15242 / JCM 11007 / NBRC 100824 / MB4) (Thermoanaerobacter tengcongensis): addA (Q8RCZ0)
- Caldivirga maquilingensis (strain ATCC 700844 / DSM 13496 / JCM 10307 / IC-167): hel308 (A8MB76)
- Candida albicans (strain SC5314 / ATCC MYA-2876) (Yeast): MPH1 (Q5A1A0)
- Candida glabrata (strain ATCC 2001 / BCRC 20586 / JCM 3761 / NBRC 0622 / NRRL Y-65 / CBS 138) (Yeast) (Nakaseomyces glabratus): MPH1 (Q6FPQ3)
- Canine oral papillomavirus (strain Y62) (COPV): E1 (Q89536)
- Carboxydothermus hydrogenoformans (strain ATCC BAA-161 / DSM 6008 / Z-2901): addA (Q3AA35)
- Chaetomium globosum (strain ATCC 6205 / CBS 148.51 / DSM 1962 / NBRC 6347 / NRRL 1970) (Soil fungus): MPH1 (Q2HG76)
- Chlamydia muridarum (strain MoPn / Nigg): priA (Q9PLE5), recB (Q9PLT8)
- Chlamydia pneumoniae (Chlamydophila pneumoniae): priA (Q9Z6Y2), recB (Q9Z7G7)
- Chlamydia trachomatis serovar D (strain ATCC VR-885 / DSM 19411 / UW-3/Cx): priA (O84783), recB (O84645)
- Clostridioides difficile (strain 630) (Peptoclostridium difficile): addA (Q18AN9)
- Clostridium acetobutylicum (strain ATCC 824 / DSM 792 / JCM 1419 / IAM 19013 / LMG 5710 / NBRC 13948 / NRRL B-527 / VKM B-1787 / 2291 / W): addA (Q97GV3)
- Clostridium beijerinckii (strain ATCC 51743 / NCIMB 8052) (Clostridium acetobutylicum): addA (A6LPC4)
- Clostridium botulinum (strain 657 / Type Ba4): addA (C3L047)
- Clostridium botulinum (strain ATCC 19397 / Type A): addA (A7FPG0)
- Clostridium botulinum (strain Alaska E43 / Type E3): addA (B2UX57)
- Clostridium botulinum (strain Eklund 17B / Type B): addA (B2THC8)
- Clostridium botulinum (strain Hall / ATCC 3502 / NCTC 13319 / Type A): addA (A5HYY0)
- Clostridium botulinum (strain Kyoto / Type A2): addA (C1FSA8)
- Clostridium botulinum (strain Langeland / NCTC 10281 / Type F): addA (A7GAJ8)
- Clostridium botulinum (strain Loch Maree / Type A3): addA (B1KUZ8)
- Clostridium botulinum (strain Okra / Type B1): addA (B1IEN0)
- Clostridium kluyveri (strain ATCC 8527 / DSM 555 / NBRC 12016 / NCIMB 10680 / K1): addA (A5N628)
- Clostridium kluyveri (strain NBRC 12016): addA (B9DZK4)
- Clostridium novyi (strain NT): addA (A0PY67)
- Clostridium perfringens (strain 13 / Type A): addA (Q8XPE2)
- Clostridium perfringens (strain ATCC 13124 / DSM 756 / JCM 1290 / NCIMB 6125 / NCTC 8237 / Type A): addA (Q0TV46)
- Clostridium perfringens (strain SM101 / Type A): addA (Q0SWW4)
- Coccidioides immitis (strain RS) (Valley fever fungus): MPH1 (Q1DY43)
- Cottontail rabbit papillomavirus (strain Kansas) (CRPV) (Papillomavirus sylvilagi): E1 (P03112)
- Cottontail rabbit papillomavirus (strain Washington B) (CRPV) (Papillomavirus sylvilagi): E1 (P51894)
- Danio rerio (Zebrafish) (Brachydanio rerio): ascc3 (E7F8F4), ercc3 (Q7ZVV1), mcm9 (F1QDI9)
- Debaryomyces hansenii (strain ATCC 36239 / CBS 767 / BCRC 21394 / JCM 1990 / NBRC 0083 / IGC 2968) (Yeast) (Torulaspora hansenii): MPH1 (Q6BRF0)
- Desulfitobacterium hafniense (strain DSM 10664 / DCB-2): addA (B8FXD7)
- Desulfitobacterium hafniense (strain Y51): addA (Q24WW8)
- Desulforamulus reducens (strain ATCC BAA-1160 / DSM 100696 / MI-1) (Desulfotomaculum reducens): addA (A4J4E3)
- Desulforudis audaxviator (strain MP104C): addA (B1I493)
- Dictyostelium discoideum (Social amoeba): ascc3 (Q54G57), repB (O00835)
- Drosophila melanogaster (Fruit fly): Blm (Q9VGI8), hay (Q02870), Fancm (Q9VDA0), mus301 (Q9VSE2), rec (Q9VF30)
- Encephalitozoon cuniculi (strain GB-M1) (Microsporidian parasite): SSL2 (Q8SSK1)
- Enterobacteria phage T4 (Bacteriophage T4): uvsW (P0DXF1)
- Enterococcus faecalis (strain ATCC 700802 / V583): addA (Q836J8)
- Enterocytozoon bieneusi (strain H348) (Microsporidian parasite): SSL2 (A9CRJ7)
- Eremothecium gossypii (strain ATCC 10895 / CBS 109.51 / FGSC 9923 / NRRL Y-1056) (Yeast) (Ashbya gossypii): MPH1 (Q75AA7)
- Escherichia coli (strain K12): helD (P15038), lhr (P30015), priA (P17888), recB (P08394), recG (P24230), recQ (P15043), rep (P09980), uvrD (P03018)
- Escherichia coli O127:H6 (strain E2348/69 / EPEC): recG (B7UM74)
- Escherichia coli O157:H7: recG (Q8XD86)
- European elk papillomavirus (EEPV): E1 (P11328)
- Exiguobacterium artemiae (strain DSM 17290 / CCUG 55495 / CIP 109462 / JCM 13490 / 255-15) (Exiguobacterium sibiricum): addA (B1YKM8)
- Gallus gallus (Chicken): ascc3 (F1NTD6), BLM (Q9I920), ERCC3 (Q5ZKK7), FBH1 (F1ND48), MCM8 (I0IUP3), MCM9 (I0IUP4), XRCC6 (O93257)
- Geobacillus kaustophilus (strain HTA426): addA (Q5L263)
- Geobacillus stearothermophilus (Bacillus stearothermophilus): pcrA (P56255)
- Geobacillus thermodenitrificans (strain NG80-2): addA (A4IKW7)
- Haemophilus influenzae (strain ATCC 51907 / DSM 11121 / KW20 / Rd): priA (P44647), recB (P45157), recG (P43809), recQ (P71359), rep (P44804), uvrD (Q02322)
- Haloarcula marismortui (strain ATCC 43049 / DSM 3752 / JCM 8966 / VKM B-1809) (Halobacterium marismortui): hel308 (Q5UYM9), rad25 (Q5V5F7)
- Halobacterium salinarum (strain ATCC 29341 / DSM 671 / R1): hel308 (B0R7Q2)
- Halobacterium salinarum (strain ATCC 700922 / JCM 11081 / NRC-1) (Halobacterium halobium): hel308 (Q9HMV6), rad25 (Q9HPZ2)
- Hamster polyomavirus (HaPyV) (Mesocricetus auratus polyomavirus 1): P03075
- Helicobacter pylori (strain ATCC 700392 / 26695) (Campylobacter pylori): priA (O25149), recG (O26051)
- Helicobacter pylori (strain J99 / ATCC 700824) (Campylobacter pylori J99): priA (Q9ZKE4), recG (Q9ZJA1)
- Heliobacterium modesticaldum (strain ATCC 51547 / Ice1): addA (B0TDI0)
- Homo sapiens (Human): ASCC3 (Q8N3C0), BLM (P54132), POLQ (O75417), ERCC3 (P19447), FBH1 (Q8NFZ0), HELQ (Q8TDG4), HFM1 (A2PYH4), MCM8 (Q9UJA3), MCM9 (Q9NXL9), RECQL (P46063), RECQL4 (O94761), RECQL5 (O94762), WRN (Q14191), XRCC5 (P13010), XRCC6 (P12956)
- Human papillomavirus 11: E1 (P04014)
- Human papillomavirus 12: E1 (Q05134)
- Human papillomavirus 13: E1 (Q02261)
- Human papillomavirus 14: E1 (P36721)
- Human papillomavirus 15: E1 (Q05135)
- Human papillomavirus 17: E1 (Q02512)
- Human papillomavirus 19: E1 (Q02048)
- Human papillomavirus 20: E1 (P50758)
- Human papillomavirus 21: E1 (P50759)
- Human papillomavirus 22: E1 (P50760)
- Human papillomavirus 23: E1 (P50761)
- Human papillomavirus 24: E1 (P50762)
- Human papillomavirus 25: E1 (Q02049)
- Human papillomavirus 27: E1 (P36723)
- Human papillomavirus 28: E1 (P50763)
- Human papillomavirus 29: E1 (P50764)
- Human papillomavirus 3: E1 (P36719)
- Human papillomavirus 30: E1 (Q05112)
- Human papillomavirus 31: E1 (P17382)
- Human papillomavirus 33: E1 (P06421)
- Human papillomavirus 35: E1 (P27220)
- Human papillomavirus 36: E1 (P50808)
- Human papillomavirus 37: E1 (Q80902)
- Human papillomavirus 38: E1 (Q80909)
- Human papillomavirus 39: E1 (P24829)
- Human papillomavirus 4: E1 (Q07846)
- Human papillomavirus 40: E1 (P36727)
- Human papillomavirus 42: E1 (P27221)
- Human papillomavirus 44: E1 (Q80915)
- Human papillomavirus 45: E1 (P36728)
- Human papillomavirus 47: E1 (P22419)
- Human papillomavirus 5: E1 (P06920)
- Human papillomavirus 51: E1 (P26544)
- Human papillomavirus 52: E1 (P36730)
- Human papillomavirus 57: E1 (P22153)
- Human papillomavirus 58: E1 (P26543)
- Human papillomavirus 59: E1 (Q81966)
- Human papillomavirus 65: E1 (Q07848)
- Human papillomavirus 66: E1 (Q80957)
- Human papillomavirus 69: E1 (Q9JH49)
- Human papillomavirus 7: E1 (Q05133)
- Human papillomavirus 72: E1 (Q81999)
- Human papillomavirus 73: E1 (Q82007)
- Human papillomavirus 9: E1 (Q05111)
- Human papillomavirus type 1 (Human papillomavirus type 1a): E1 (P03111)
- Human papillomavirus type 10: E1 (P36720)
- Human papillomavirus type 16: E1 (P03114)
- Human papillomavirus type 18: E1 (P06789)
- Human papillomavirus type 26: E1 (P36722)
- Human papillomavirus type 2a: E1 (P25481)
- Human papillomavirus type 32: E1 (P36724)
- Human papillomavirus type 34: E1 (P36725)
- Human papillomavirus type 41: E1 (P27551)
- Human papillomavirus type 48: E1 (Q80922)
- Human papillomavirus type 49: E1 (P36729)
- Human papillomavirus type 53: E1 (Q02513)
- Human papillomavirus type 54: E1 (Q81020)
- Human papillomavirus type 5b: E1 (P26542)
- Human papillomavirus type 60: E1 (Q80943)
- Human papillomavirus type 61: E1 (Q80950)
- Human papillomavirus type 63: E1 (Q07847)
- Human papillomavirus type 6a: E1 (Q84293)
- Human papillomavirus type 6b: E1 (P03113)
- Human papillomavirus type 70: E1 (P50765)
- Human papillomavirus type 8: E1 (P06420)
- Human papillomavirus type RTRX7: E1 (O40619)
- JC polyomavirus (JCPyV) (JCV): P03072
- KI polyomavirus (isolate Stockholm 350) (KIPyV): P0DOI5
- KI polyomavirus (isolate Stockholm 380) (KIPyV): P0DOI7
- KI polyomavirus (isolate Stockholm 60) (KIPyV): P0DOI6
- Kineococcus radiotolerans (strain ATCC BAA-149 / DSM 14245 / SRS30216): XPB (A6WE36)
- Klebsiella pneumoniae subsp. pneumoniae (strain ATCC 700721 / MGH 78578): priA (A6TGC5)
- Kluyveromyces lactis (strain ATCC 8585 / CBS 2359 / DSM 70799 / NBRC 1267 / NRRL Y-1140 / WM37) (Yeast) (Candida sphaerica): MPH1 (Q6CQX2)
- Lachnoclostridium phytofermentans (strain ATCC 700394 / DSM 18823 / ISDg) (Clostridium phytofermentans): addA (A9KTE6)
- Lacticaseibacillus casei (strain BL23) (Lactobacillus casei): addA (B3WEJ1)
- Lacticaseibacillus paracasei (strain ATCC 334 / BCRC 17002 / CCUG 31169 / CIP 107868 / KCTC 3260 / NRRL B-441) (Lactobacillus paracasei): addA (Q038V7)
- Lactiplantibacillus plantarum (strain ATCC BAA-793 / NCIMB 8826 / WCFS1) (Lactobacillus plantarum): addA (Q88U41)
- Lactobacillus acidophilus (strain ATCC 700396 / NCK56 / N2 / NCFM): addA (Q5FJX0)
- Lactobacillus delbrueckii subsp. bulgaricus (strain ATCC 11842 / DSM 20081 / BCRC 10696 / JCM 1002 / NBRC 13953 / NCIMB 11778 / NCTC 12712 / WDCM 00102 / Lb 14): addA (Q1GAA9)
- Lactobacillus delbrueckii subsp. bulgaricus (strain ATCC BAA-365 / Lb-18): addA (Q04AN7)
- Lactobacillus gasseri (strain ATCC 33323 / DSM 20243 / BCRC 14619 / CIP 102991 / JCM 1131 / KCTC 3163 / NCIMB 11718 / NCTC 13722 / AM63): addA (Q043G6)
- Lactobacillus helveticus (strain DPC 4571): addA (A8YVK0)
- Lactobacillus johnsonii (strain CNCM I-12250 / La1 / NCC 533): addA (Q74JA6)
- Lactococcus lactis subsp. cremoris (strain MG1363): rexA (A2RH77)
- Lactococcus lactis subsp. cremoris (strain SK11): addA (Q033I1)
- Lactococcus lactis subsp. lactis (strain IL1403) (Streptococcus lactis): addA (Q9CJI9)
- Latilactobacillus sakei subsp. sakei (strain 23K) (Lactobacillus sakei subsp. sakei): addA (Q38X69)
- Leuconostoc citreum: pcrA (Q9S3Q0)
- Leuconostoc citreum (strain KM20): addA (B1MZM2)
- Leuconostoc mesenteroides subsp. mesenteroides (strain ATCC 8293 / DSM 20343 / BCRC 11652 / CCM 1803 / JCM 6124 / NCDO 523 / NBRC 100496 / NCIMB 8023 / NCTC 12954 / NRRL B-1118 / 37Y): addA (Q03W49)
- Levilactobacillus brevis (strain ATCC 367 / BCRC 12310 / CIP 105137 / JCM 1170 / LMG 11437 / NCIMB 947 / NCTC 947) (Lactobacillus brevis): addA (Q03NA7)
- Ligilactobacillus salivarius (strain UCC118) (Lactobacillus salivarius): addA (Q1WRS0)
- Limosilactobacillus fermentum (strain NBRC 3956 / LMG 18251) (Lactobacillus fermentum): addA (B2GEY4)
- Limosilactobacillus reuteri (strain DSM 20016) (Lactobacillus reuteri): addA (A5VHK2)
- Limosilactobacillus reuteri subsp. reuteri (strain JCM 1112) (Lactobacillus reuteri): addA (B2G532)
- Listeria innocua serovar 6a (strain ATCC BAA-680 / CLIP 11262): addA (Q929A9)
- Listeria monocytogenes serotype 4a (strain HCC23): addA (B8DF44)
- Listeria monocytogenes serotype 4b (strain F2365): addA (Q71X99)
- Listeria monocytogenes serovar 1/2a (strain ATCC BAA-679 / EGD-e): addA (Q8Y511)
- Listeria welshimeri serovar 6b (strain ATCC 35897 / DSM 20650 / CCUG 15529 / CIP 8149 / NCTC 11857 / SLCC 5334 / V8): addA (A0AL18)
- Lysinibacillus sphaericus (strain C3-41): addA (B1HN90)
- Macaca fascicularis (Crab-eating macaque) (Cynomolgus monkey): ERCC3 (Q60HG1)
- Macaca mulata papillomavirus 1 (Rhpv 1) (Rhesus papillomavirus type 1): E1 (P22154)
- Mastomys natalensis papillomavirus (isolate African multimammate rat) (MnPV): E1 (Q84356)
- Merkel cell polyomavirus (MCPyV): D6QWE7
- Methanocaldococcus jannaschii (strain ATCC 43067 / DSM 2661 / JAL-1 / JCM 10045 / NBRC 100440) (Methanococcus jannaschii): hel308 (Q58524), herA (Q58824), MJ0294 (Q57742), MJ1489 (Q58884), MJ1565 (Q58960), MJECL08 (Q60270), MJECL13 (Q60275), MJ0363 (Q57809), MJ0961 (Q58371)
- Methanocella arvoryzae (strain DSM 22066 / NBRC 105507 / MRE50): hel308 (Q0W6L1)
- Methanococcoides burtonii (strain DSM 6242 / NBRC 107633 / OCM 468 / ACE-M): hel308 (Q12WZ6)
- Methanococcus vannielii (strain ATCC 35089 / DSM 1224 / JCM 13029 / OCM 148 / SB): hel308 (A6UN73)
- Methanoregula boonei (strain DSM 21154 / JCM 14090 / 6A8): hel308 (A7IB61)
- Methanosarcina acetivorans (strain ATCC 35395 / DSM 2834 / JCM 12185 / C2A): hel308 (Q8TL39)
- Methanosarcina barkeri (strain Fusaro / DSM 804): hel308 (Q465R3)
- Methanosarcina mazei (strain ATCC BAA-159 / DSM 3647 / Goe1 / Go1 / JCM 11833 / OCM 88) (Methanosarcina frisia): hel308 (Q8PZR7)
- Methanothermobacter thermautotrophicus (strain ATCC 29096 / DSM 1053 / JCM 10044 / NBRC 100330 / Delta H) (Methanobacterium thermoautotrophicum): hel308 (O26901), lhr (O27830)
- Moorella thermoacetica (strain ATCC 39073 / JCM 9320): addA (Q2RL77)
- Murine polyomavirus (strain A2) (MPyV): P03073
- Murine polyomavirus (strain A3) (MPyV): P0DOJ5
- Murine polyomavirus (strain BG) (MPyV): P0DOJ4
- Murine polyomavirus (strain Crawford small-plaque) (MPyV): P12905
- Murine polyomavirus (strain Kilham) (MPyV) (Murine pneumotropic virus): P24597
- Mus musculus (Mouse): Ascc3 (E9PZJ8), Blm (O88700), Ercc3 (P49135), Fbh1 (Q8K2I9), Helq (Q2VPA6), Hfm1 (D3Z4R1), Mcm8 (Q9CWV1), Mcm9 (Q2KHI9), Recql (Q9Z129), Recql4 (Q75NR7), Recql5 (Q8VID5), Wrn (O09053), Xrcc5 (P27641), Xrcc6 (P23475)
- Mus musculus polyomavirus 1 (MPyV): P0DOJ6
- Mycobacterium bovis (strain ATCC BAA-935 / AF2122/97): recG (P64323), uvrD1 (P0A5A4), uvrD2 (P64321)
- Mycobacterium leprae (strain TN): recG (O69460), uvrD (Q9CD72), uvrD2 (P53528)
- Mycobacterium tuberculosis (strain ATCC 25618 / H37Rv): recB (P9WMQ3), recG (P9WMQ7), uvrD1 (P9WMQ1), uvrD2 (P9WMP9), XPB (O53873)
- Mycobacterium tuberculosis (strain CDC 1551 / Oshkosh): recB (P9WMQ2), recG (P9WMQ6), uvrD1 (P9WMQ0), uvrD2 (P9WMP8)
- Mycolicibacterium smegmatis (strain ATCC 700084 / mc(2)155) (Mycobacterium smegmatis): lhr (A0QT91), recB (A0QS29), sftH (A0R5E2)
- Mycoplasma capricolum subsp. capricolum (strain California kid / ATCC 27343 / NCTC 10154): pcrA (P45612)
- Mycoplasmoides genitalium (strain ATCC 33530 / DSM 19775 / NCTC 10195 / G37) (Mycoplasma genitalium): pcrA (P47486)
- Mycoplasmoides pneumoniae (strain ATCC 15531 / DSM 23978 / CIP 103766 / NBRC 14401 / NCTC 10119 / FH) (Mycoplasma pneumoniae): pcrAs (A0A0H3DK98)
- Mycoplasmoides pneumoniae (strain ATCC 29342 / M129 / Subtype 1) (Mycoplasma pneumoniae): pcrAs (P75438), pcrA (P75437)
- Natranaerobius thermophilus (strain ATCC BAA-1301 / DSM 18059 / JW/NM-WN-LF): addA (B2A610)
- Natronomonas pharaonis (strain ATCC 35678 / DSM 2160 / CIP 103997 / JCM 8858 / NBRC 14720 / NCIMB 2260 / Gabara) (Halobacterium pharaonis): hel308 (Q3IU46)
- Neisseria gonorrhoeae (strain ATCC 700825 / FA 1090): priA (Q5F6V8)
- Neurospora crassa (strain ATCC 24698 / 74-OR23-1A / CBS 708.71 / DSM 1257 / FGSC 987): mph1 (Q7SDF3)
- Oceanobacillus iheyensis (strain DSM 14371 / CIP 107618 / JCM 11309 / KCTC 3954 / HTE831): addA (Q8ERW5)
- Odocoileus virginianus papillomavirus 1 (DPV) (Deer papillomavirus): E1 (P03117)
- Oenococcus oeni (strain ATCC BAA-331 / PSU-1): addA (Q04GY7)
- Oryza sativa subsp. indica (Rice): MCM8 (B8AZ14), MCM9 (B8B406)
- Oryza sativa subsp. japonica (Rice): MCM8 (B9FKM7), MCM9 (Q69QA6), MER3 (B6DMK2)
- Pasteurella multocida (strain Pm70): recG (Q9CMB4), recQ (Q9CL21)
- Pediococcus pentosaceus (strain ATCC 25745 / CCUG 21536 / LMG 10740 / 183-1w): addA (Q03D71)
- Pelotomaculum thermopropionicum (strain DSM 13744 / JCM 10971 / SI): addA (A5D1P3)
- Pongo abelii (Sumatran orangutan) (Pongo pygmaeus abelii): ERCC3 (Q5RA62), RECQL (Q5RF63)
- Pseudomonas putida (strain ATCC 47054 / DSM 6125 / CFBP 8728 / NCIMB 11950 / KT2440): PP_1103 (Q88NV1)
- Pygmy chimpanzee papillomavirus type 1 (PCPV-1): E1 (Q02262)
- Pygmy chimpanzee papillomavirus type 1C (PCPV-1C): E1 (P81174)
- Pyricularia oryzae (strain 70-15 / ATCC MYA-4617 / FGSC 8958) (Rice blast fungus) (Magnaporthe oryzae): MPH1 (A4RN08)
- Pyrobaculum calidifontis (strain DSM 21063 / JCM 11548 / VA1): hel308 (A3MSA1)
- Pyrococcus abyssi (strain GE5 / Orsay): hel308 (Q9V0A9)
- Pyrococcus furiosus (strain ATCC 43587 / DSM 3638 / JCM 8422 / Vc1): hel308 (O73946), herA (Q8U1P0)
- Pyrococcus horikoshii (strain ATCC 700860 / DSM 12428 / JCM 9974 / NBRC 100139 / OT-3): hel308 (O59025)
- Rattus norvegicus (Rat): Ascc3 (F1LPQ2), Ercc3 (Q4G005), Mcm8 (D3ZVK1), Mcm9 (F1M5F3), Recql (Q6AYJ1), Recql5 (D4ACP5)
- Rhodospirillum rubrum (strain ATCC 11170 / ATH 1.1.1 / DSM 467 / LMG 4362 / NCIMB 8255 / S1): priA (P05445)
- Rickettsia bellii (strain RML369-C): priA (Q1RI08), uvrD (Q1RIP8)
- Rickettsia conorii (strain ATCC VR-613 / Malish 7): priA (Q92HH1), uvrD (Q92HZ6)
- Rickettsia felis (strain ATCC VR-1525 / URRWXCal2) (Rickettsia azadi): priA (Q4UL64), uvrD (Q4ULN5)
- Rickettsia prowazekii (strain Madrid E): priA (Q9ZD10), uvrD (Q9ZD95)
- Rickettsia typhi (strain ATCC VR-144 / Wilmington): priA (Q68WJ4), uvrD (Q68WT1)
- Ruminiclostridium cellulolyticum (strain ATCC 35319 / DSM 5812 / JCM 6584 / H10) (Clostridium cellulolyticum): addA (B8I2Y2)
- Saccharolobus islandicus (strain REY15A) (Sulfolobus islandicus): hel308 (F0NDL2), MCM (F0NF15)
- Saccharolobus solfataricus (strain 98/2) (Sulfolobus solfataricus): hel308 (D0KN27)
- Saccharolobus solfataricus (strain ATCC 35092 / DSM 1617 / JCM 11322 / P2) (Sulfolobus solfataricus): hel308 (Q97VY9), herA (Q97WG8), SSO0112 (P95949), MCM (Q9UXG1)
- Saccharomyces cerevisiae (strain ATCC 204508 / S288c) (Baker's yeast): HFM1 (P51979), HMI1 (Q12039), HRQ1 (Q05549), MPH1 (P40562), SSL2 (Q00578), SGS1 (P35187), SRS2 (P12954)
- Saccharomyces cerevisiae (strain YJM789) (Baker's yeast): MPH1 (A6ZVS0)
- Salmonella typhimurium (strain LT2 / SGSC1412 / ATCC 700720): recQ (P40724), rep (Q9L6S1), uvrD (Q05311)
- Scheffersomyces stipitis (strain ATCC 58785 / CBS 6054 / NBRC 10063 / NRRL Y-11545) (Yeast) (Pichia stipitis): MPH1 (A3GH78)
- Schizosaccharomyces pombe (strain 972 / ATCC 24843) (Fission yeast): ptr8 (O13768), fbh1 (Q9USU3), hrq1 (O13983), rqh1 (Q09811), fml2 (Q9HE09), fml1 (Q9UT23), srs2 (Q10213), tlh1 (P0CT33), tlh2 (Q1RKN3)
- Sclerotinia sclerotiorum (strain ATCC 18683 / 1980 / Ss-1) (White mold) (Whetzelinia sclerotiorum): mph1 (A7EFH4)
- Simian virus 12 (strain wt100) (SV-12) (Baboon polyomavirus 1): Q3L6L5
- Simian virus 40 (SV40): P03070
- Squirrel monkey polyomavirus: large T (A8Y984)
- Staphylococcus aureus (strain COL): addA (Q5HHB7), pcrA (Q5HEL7), recG (Q5HGK6)
- Staphylococcus aureus (strain JH1): addA (A6U074)
- Staphylococcus aureus (strain JH9): addA (A5IRE5)
- Staphylococcus aureus (strain MRSA252): addA (Q6GIC1), pcrA (Q6GFF2), recG (Q6GHK8)
- Staphylococcus aureus (strain MSSA476): addA (Q6GAV9), pcrA (Q6G828), recG (Q6G9Y6)
- Staphylococcus aureus (strain MW2): addA (Q8NXE9), pcrA (Q8NVT1), recG (Q8NX11)
- Staphylococcus aureus (strain Mu3 / ATCC 700698): addA (A7X0I2)
- Staphylococcus aureus (strain Mu50 / ATCC 700699): addA (Q99VC3), pcrA (P64318), recG (P64324)
- Staphylococcus aureus (strain N315): addA (Q7A6H4), pcrA (P64319), recG (P64325)
- Staphylococcus aureus (strain NCTC 8325 / PS 47): addA (Q2FZT5), pcrA (Q53727), recG (O50581)
- Staphylococcus aureus (strain Newman): addA (A6QFH8)
- Staphylococcus aureus (strain USA300 / TCH1516): addA (A8Z073)
- Staphylococcus aureus (strain USA300): addA (Q2FIA8)
- Staphylococcus aureus (strain bovine RF122 / ET3-1): addA (Q2YWW4)
- Staphylococcus carnosus (strain TM300): addA (B9DIS2)
- Staphylococcus epidermidis (strain ATCC 12228 / FDA PCI 1200): addA (Q8CPT9), pcrA (Q8CRT9), recG (Q8CSV3)
- Staphylococcus epidermidis (strain ATCC 35984 / DSM 28319 / BCRC 17069 / CCUG 31568 / BM 3577 / RP62A): addA (Q5HQJ4), pcrA (Q5HN29), recG (Q5HPW4)
- Staphylococcus haemolyticus (strain JCSC1435): addA (Q4L4Y3)
- Staphylococcus saprophyticus subsp. saprophyticus (strain ATCC 15305 / DSM 20229 / NCIMB 8711 / NCTC 7292 / S-41): addA (Q49WA6)
- Streptococcus agalactiae serotype III (strain NEM316): addA (Q8E5T9)
- Streptococcus agalactiae serotype Ia (strain ATCC 27591 / A909 / CDC SS700): addA (Q3K1I4)
- Streptococcus agalactiae serotype V (strain ATCC BAA-611 / 2603 V/R): addA (Q8E061)
- Streptococcus equi subsp. zooepidemicus (strain H70): addA (C0MGY6)
- Streptococcus equi subsp. zooepidemicus (strain MGCS10565): addA (B4U2H1)
- Streptococcus gordonii (strain Challis / ATCC 35105 / BCRC 15272 / CH1 / DL1 / V288): addA (A8AY33)
- Streptococcus mutans serotype c (strain ATCC 700610 / UA159): addA (Q8DT76)
- Streptococcus pneumoniae (strain ATCC 700669 / Spain 23F-1): addA (B8ZQ32)
- Streptococcus pneumoniae (strain ATCC BAA-255 / R6): addA (Q8DPR6)
- Streptococcus pneumoniae (strain CGSP14): addA (B2IPX3)
- Streptococcus pneumoniae (strain Hungary19A-6): addA (B1IBR6)
- Streptococcus pneumoniae serotype 19F (strain G54): addA (B5E4P5)
- Streptococcus pneumoniae serotype 2 (strain D39 / NCTC 7466): addA (Q04KF8)
- Streptococcus pneumoniae serotype 4 (strain ATCC BAA-334 / TIGR4): rexA (Q97QP9), recG (Q54900)
- Streptococcus pyogenes serotype M1: addA (Q9A0H3)
- Streptococcus pyogenes serotype M12 (strain MGAS2096): addA (Q1JCJ8)
- Streptococcus pyogenes serotype M12 (strain MGAS9429): addA (Q1JMH5)
- Streptococcus pyogenes serotype M18 (strain MGAS8232): addA (Q8P1J2)
- Streptococcus pyogenes serotype M2 (strain MGAS10270): addA (Q1JHM1)
- Streptococcus pyogenes serotype M28 (strain MGAS6180): addA (Q48UB8)
- Streptococcus pyogenes serotype M3 (strain ATCC BAA-595 / MGAS315): addA (P0CZ52)
- Streptococcus pyogenes serotype M3 (strain SSI-1): addA (P0CZ53)
- Streptococcus pyogenes serotype M4 (strain MGAS10750): addA (Q1J7E4)
- Streptococcus pyogenes serotype M49 (strain NZ131): addA (B5XKR4)
- Streptococcus pyogenes serotype M5 (strain Manfredo): addA (A2RFA8)
- Streptococcus pyogenes serotype M6 (strain ATCC BAA-946 / MGAS10394): addA (Q5XCW6)
- Streptococcus sanguinis (strain SK36): addA (A3CNT9)
- Streptococcus suis (strain 05ZYH33): addA (A4VUD2)
- Streptococcus suis (strain 98HAH33): addA (A4W0M7)
- Streptococcus thermophilus: cas3 (F2XG53)
- Streptococcus thermophilus (strain ATCC BAA-250 / LMG 18311): addA (Q5M2T7)
- Streptococcus thermophilus (strain ATCC BAA-491 / LMD-9): addA (Q03IZ8)
- Streptococcus thermophilus (strain CNRZ 1066): addA (Q5LY80)
- Streptococcus uberis (strain ATCC BAA-854 / 0140J): addA (B9DRV0)
- Sulfolobus acidocaldarius (strain ATCC 33909 / DSM 639 / JCM 8929 / NBRC 15157 / NCIMB 11770): hel308 (Q4JC00), herA (F2Z5Z6), Saci_1500 (Q4J8R1), MCM (Q4JAB7)
- Sulfurisphaera tokodaii (strain DSM 16993 / JCM 10545 / NBRC 100140 / 7) (Sulfolobus tokodaii): hel308 (Q974S1), herA (Q96YR7), xpb1 (Q971U1), xpb2 (Q970I2)
- Symbiobacterium thermophilum (strain DSM 24528 / JCM 14929 / IAM 14863 / T): addA (Q67MD5)
- Synechocystis sp. (strain ATCC 27184 / PCC 6803 / Kazusa): priA (P74397), recG (Q55681), recQ (P73421)
- Syntrophomonas wolfei subsp. wolfei (strain DSM 2245B / Goettingen): addA (Q0AXU8)
- Thermoanaerobacter pseudethanolicus (strain ATCC 33223 / 39E) (Clostridium thermohydrosulfuricum): addA (B0KDB7)
- Thermoanaerobacter sp. (strain X514): addA (B0K213)
- Thermococcus kodakarensis (strain ATCC BAA-918 / JCM 12380 / KOD1) (Pyrococcus kodakaraensis (strain KOD1)): hel308 (Q5JGV6)
- Thermoplasma acidophilum (strain ATCC 25905 / DSM 1728 / JCM 9062 / NBRC 15155 / AMRC-C165): hel308 (Q9HJX7)
- Thermoplasma volcanium (strain ATCC 51530 / DSM 4299 / JCM 9571 / NBRC 15438 / GSS1): hel308 (Q97AI2)
- Thermotoga maritima (strain ATCC 43589 / DSM 3109 / JCM 10099 / NBRC 100826 / MSB8): priA (Q9WY22), recG (Q9WY48)
- Treponema pallidum (strain DSM 117211 / Nichols): priA (O83258), recG (P96130)
- Trypanosoma brucei brucei (strain 927/4 GUTat10.1): XPB-R (Q381F9), XPB (Q580W5)
- Vairimorpha ceranae (strain BRL01) (Microsporidian parasite) (Nosema ceranae): SSL2 (C4V922)
- Vanderwaltozyma polyspora (strain ATCC 22028 / DSM 70294 / BCRC 21397 / CBS 2163 / NBRC 10782 / NRRL Y-8283 / UCD 57-17) (Kluyveromyces polysporus): MPH1 (A7TSV4)
- WU polyomavirus (WUPyV): A5HBG1
- Xenopus laevis (African clawed frog): blm (Q9DEY9), mcm8 (Q5F310), mcm9 (Q6NRM6), wrn (O93530), xrcc5.L (Q6DDS9)
- Xenopus tropicalis (Western clawed frog) (Silurana tropicalis): hfm1 (A2RUV5), mcm8 (Q0V9Q6), mcm9 (F6RIX4)

This is EC 5.6.2.4, DNA 3'-5' helicase.
Other names: Holliday junction DNA helicase
Class: Isomerases (EC 5.-.-.-) > Isomerases altering macromolecular conformation (EC 5.6.-.-) > Enzymes altering nucleic acid conformation (EC 5.6.2.-)
Comments:
- Helicases are motor proteins that can transiently catalyze the unwinding of energetically stable duplex DNA or RNA molecules by using ATP hydrolysis as the source of energy (although other nucleoside triphosphates can replace ATP in some cases).
- DNA helicases unwind duplex DNA and are involved in replication, repair, recombination, transcription, pre-rRNA processing, and translation initiation.
- Mechanistically, DNA helicases are divided into those that can translocate in the 3'-5' direction and those that translocate in the 5'-3' direction with respect to the strand on which they initially bind.
- This entry describes a number of DNA helicases that translocate in the 3'-5' direction.
- Many of the enzymes require a 3' single-stranded DNA tail.
- The Rep protein is a component of the bacterial replisome, providing a replication fork-specific motor. The UvrD enzyme, found in Gram-negative bacteria, is involved in maintenance of chromosomal integrity. The RecQ proteins are a family of eukaryotic helicases that are involved in DNA replication, transcription and repair. The Mer3 helicase, found in fungi and plants, is required for crossover formation during meiosis. cf. EC 5.6.2.3, DNA 5'-3' helicase.
